Pathway: peptidoglycan biosynthesis
Organism: Shigella dysenteriae serotype 1 (strain Sd197)

Class: Cell wall biogenesis

Member: Phospho-N-acetylmuramoyl-pentapeptide-transferase, gene mraY (SDY_0117), UniProt Q32K05, EC 2.7.8.13
  UDP-N-acetyl-alpha-D-muramoyl-L-alanyl-gamma-D-glutamyl-meso-2,6-diaminopimeloyl-D-alanyl-D-alanine + di-trans,octa-cis-undecaprenyl phosphate = di-trans,octa-cis-undecaprenyl diphospho-N-acetyl-alpha-D-muramoyl-L-alanyl-D-glutamyl-meso-2,6-diaminopimeloyl-D-alanyl-D-alanine + UMP [RHEA:28386]
  Cofactors: Mg(2+)
  Location: Cell inner membrane; Multi-pass membrane protein
  Evidence for the pathway: by sequence model
Member: Biosynthetic peptidoglycan transglycosylase, gene mtgA (SDY_3389), UniProt Q32BC5, EC 2.4.99.28
  [GlcNAc-(1->4)-Mur2Ac(oyl-L-Ala-gamma-D-Glu-L-Lys-D-Ala-D-Ala)](n)-di-trans,octa-cis-undecaprenyl diphosphate + beta-D-GlcNAc-(1->4)-Mur2Ac(oyl-L-Ala-gamma-D-Glu-L-Lys-D-Ala-D-Ala)-di-trans,octa-cis-undecaprenyl diphosphate = [GlcNAc-(1->4)-Mur2Ac(oyl-L-Ala-gamma-D-Glu-L-Lys-D-Ala-D-Ala)](n+1)-di-trans,octa-cis-undecaprenyl diphosphate + di-trans,octa-cis-undecaprenyl diphosphate + H(+) [RHEA:23708]
  Location: Cell inner membrane; Single-pass membrane protein
  Function: Peptidoglycan polymerase that catalyzes glycan chain elongation from lipid-linked precursors.
  Evidence for the pathway: by sequence model
Member: UDP-N-acetylglucosamine 1-carboxyvinyltransferase, gene murA (SDY_3370), UniProt Q32BE4, EC 2.5.1.7
  phosphoenolpyruvate + UDP-N-acetyl-alpha-D-glucosamine = UDP-N-acetyl-3-O-(1-carboxyvinyl)-alpha-D-glucosamine + phosphate [RHEA:18681]
  Location: Cytoplasm
  Function: Cell wall formation. Adds enolpyruvyl to UDP-N-acetylglucosamine.
  Evidence for the pathway: by sequence model
Member: UDP-N-acetylenolpyruvoylglucosamine reductase, gene murB (SDY_3756), UniProt Q32AE8, EC 1.3.1.98
  UDP-N-acetyl-alpha-D-muramate + NADP(+) = UDP-N-acetyl-3-O-(1-carboxyvinyl)-alpha-D-glucosamine + NADPH + H(+) [RHEA:12248]
  Cofactors: FAD
  Location: Cytoplasm
  Evidence for the pathway: by sequence model
Member: UDP-N-acetylmuramate--L-alanine ligase, gene murC (SDY_0121), UniProt Q32K01, EC 6.3.2.8
  UDP-N-acetyl-alpha-D-muramate + L-alanine + ATP = UDP-N-acetyl-alpha-D-muramoyl-L-alanine + ADP + phosphate + H(+) [RHEA:23372]
  Location: Cytoplasm
  Evidence for the pathway: by sequence model
Member: UDP-N-acetylmuramoylalanine--D-glutamate ligase, gene murD (SDY_0118), UniProt Q32K04, EC 6.3.2.9
  UDP-N-acetyl-alpha-D-muramoyl-L-alanine + D-glutamate + ATP = UDP-N-acetyl-alpha-D-muramoyl-L-alanyl-D-glutamate + ADP + phosphate + H(+) [RHEA:16429]
  Location: Cytoplasm
  Function: Cell wall formation. Catalyzes the addition of glutamate to the nucleotide precursor UDP-N-acetylmuramoyl-L-alanine (UMA).
  Evidence for the pathway: by sequence model
Member: UDP-N-acetylglucosamine--N-acetylmuramyl-(pentapeptide) pyrophosphoryl-undecaprenol N-acetylglucosamine transferase, gene murG (SDY_0120), UniProt Q32K02, EC 2.4.1.227
  di-trans,octa-cis-undecaprenyl diphospho-N-acetyl-alpha-D-muramoyl-L-alanyl-D-glutamyl-meso-2,6-diaminopimeloyl-D-alanyl-D-alanine + UDP-N-acetyl-alpha-D-glucosamine = di-trans,octa-cis-undecaprenyl diphospho-[N-acetyl-alpha-D-glucosaminyl-(1->4)]-N-acetyl-alpha-D-muramoyl-L-alanyl-D-glutamyl-meso-2,6-diaminopimeloyl-D-alanyl-D-alanine + UDP + H(+) [RHEA:31227]
  Location: Cell inner membrane; Peripheral membrane protein; Cytoplasmic side
  Evidence for the pathway: by sequence model
